# Cyclo(L-leucyl-L-phenylalanyl)
KEGG compound C20519
Also called: (3S,6S)-3-Benzyl-6-(2-methylpropyl)piperazine-2,5-dione

Properties
- Formula: C15H20N2O2
- Exact mass: 260.1525
- Mol weight: 260.33

Reactions
- Cyclo(L-leucyl-L-phenylalanyl) + Oxygen <=> Cyclo[(Z)-alpha,beta-didehydrophenylalanyl-L-leucyl] + Hydrogen peroxide (R10327, EC 1.3.3.13)
- Cyclo(L-leucyl-L-phenylalanyl) + 2 Oxygen <=> Albonoursin + 2 Hydrogen peroxide (R10329, EC 1.3.3.13)
- L-Leucyl-tRNA + L-Phenylalanyl-tRNA(Phe) <=> tRNA(Leu) + tRNA(Phe) + Cyclo(L-leucyl-L-phenylalanyl) (R10334, EC 2.3.2.20)

Cross-references
- CAS: 7280-77-5
- PubChem: 172232268
